Organism: Escherichia coli O157:H7 (strain EC4115 / EHEC)

Member: Ethanolamine ammonia-lyase small subunit, gene eutC (ECH74115_3670), UniProt B5YZY5, EC 4.3.1.7
  ethanolamine = acetaldehyde + NH4(+) [RHEA:15313]
  Cofactors: adenosylcob(III)alamin
  Location: Bacterial microcompartment
  Function: Catalyzes the deamination of various vicinal amino-alcohols to oxo compounds. Allows this organism to utilize ethanolamine as the sole source of nitrogen and carbon in the presence of external vitamin B12.
  Evidence for the pathway: by sequence model

Pathway: ethanolamine degradation (amine and polyamine degradation) in Escherichia coli O157:H7 (strain EC4115 / EHEC).
